Kinetic measurements of one enzymatic reaction
Streptomyces galilaeus: aclacinomycin-T 2-deoxy-L-fucose transferase (EC 2.4.1.327).
  - forward direction; rate law Michaelis-Menten; recombinant; pH 7.5, 25 °C; concentration(Idarubicin) 0.001 M, concentration(unknown compound) 5e-06 M, concentration(dTDP-2-deoxy-beta-L-fucose) 6.25e-05 to 0.0015 M, kcat 0.09 ± 0.001667 s^-1, Km(dTDP-2-deoxy-beta-L-fucose) 0.000531 ± 4.42e-05 M
Streptomyces galilaeus: aclacinomycin-T 2-deoxy-L-fucose transferase (EC 2.4.1.327), aknK (Q9L555). Source: AknK is an L-2-deoxyfucosyltransferase in the biosynthesis of the anthracycline aclacinomycin A (PMID 15078101).
  - forward direction; rate law Michaelis-Menten; recombinant; pH 7.5, 25 °C; Km(Idarubicin) 0.000138 ± 3.7e-06 M, concentration(Idarubicin) 6.25e-05 to 0.0015 M, concentration(dTDP-2-deoxy-beta-L-fucose) 0.0002 M, concentration(unknown compound) 5e-06 M

Reaction: dTDP-2-deoxy-beta-L-fucose + Idarubicin <-> dTDP + 2-Deoxy-fucosyl-idarubicin (SABIO-RK)
MetaNetX Reaction: MNXR172385